MNXR172236: acetate--CoA ligase (ADP-forming)

Reaction: Indoleacetyl-CoA + GDP + phosphate = GTP + (indol-3-yl)acetate + CoA
Not balanced or not checked.
EC numbers: 6.2.1.13 (acetate--CoA ligase (ADP-forming))

The same reaction in each source database:
- SABIO-RK 14349: Coenzyme A + GTP + Indole-3-acetate = Phosphate + GDP + Indoleacetyl-CoA
